(4R)-7-Hydroxy-4-isopropenyl-7-methyl-2-oxo-oxepanone (cpd20339) in ModelSEED biochemistry

formula C10H16O3, charge 0, mass 184.0; SMILES C=C(C)[C@@H]1CCC(C)(O)OC(=O)C1; InChIKey ZZVPZXLETLTSEB-HNHGDDPOSA-N

Synonyms: (4R)-7-Hydroxy-4-isopropenyl-7-methyloxepan-2-one

KEGG C19079

Formed in:
- NADPH + O2 + H+ + (1S,4R)-1-Hydroxy-2-oxolimonene => H2O + NADP + (4R)-7-Hydroxy-4-isopropenyl-7-methyl-2-oxo-oxepanone (rxn39710)
Consumed in:
- (4R)-7-Hydroxy-4-isopropenyl-7-methyl-2-oxo-oxepanone => H+ + (3R)-3-Isopropenyl-6-oxoheptanoate (rxn16229, EC 1.14.13.105)